Acid phosphatase PHO12 (PHO12, YHR215W, UniProt P38693)

Organism: Saccharomyces cerevisiae S288C
EC: 3.1.3.2
Location: Cytoplasmic
General function: Involved in acid phosphatase activity
Specific function: A phosphate monoester + H(2)O = an alcohol + phosphate

Reactions
Thiamine monophosphate + water => Thiamine + phosphate

Pathways
Riboflavin metabolism (PW002443); Vitamin B1/Thiamine metabolism (PW002486); Riboflavin metabolism (ec00740)

Metabolites
Thiamine monophosphate; Thiamine; water; phosphate

Gene Ontology
Function: hydrolase activity; hydrolase activity, acting on ester bonds; phosphoric ester hydrolase activity; phosphatase activity; acid phosphatase activity; catalytic activity

References
PMID 8091229, PMID 14562106